Pathway figure: Enhanced production of amyrin in Yarrowia lipolytica using a combinatorial protein and metabolic engineering approach
Paper: Enhanced production of amyrin in Yarrowia lipolytica using a combinatorial protein and metabolic engineering approach. Jing Kong, et al. Microb Cell Fact. 2022;21:186. PMC9463779, F1
Candidate Homo sapiens genes, from OCR of the figure and alias matching: HMGB1, HMGB1P5, FDFT1, MSX2, COL1A1

Caption: Biosynthesis of α- and β-amyrins in the engineered Y. lipolytica. Extracellular carbon sources were assimilated and converted into α- and β amyrins via the mevalonate (MVA) pathway. Metabolites are identified in black. Endogenous and foreign genes that were up-regulated are listed in red and green, respectively. HMG1: hydroxymethylglutaryl-CoA reductase; ERG20: farnesyl diphosphate synthase; ERG9: squalene synthase; ERG1: squalene monooxygenase; CrMAS: C. roseus multifunctional amyrin synthase
